A compound

Properties
Formula: Fe2O3
Exact mass: 159.8546
Mol weight: 159.69

The compound described above: Ferric oxide
KEGG compound C19424

Comment
Same as: D04168

Cross-references
CAS: 1309-37-1
PubChem: 124490096
